Compound: 2-Chloromaleylacetate
KEGG compound C06329

Properties:
Formula: C6H5ClO5
Exact mass: 191.9826
Mol weight: 192.55

Reactions:
6-Chlorobenzene-1,2,4-triol + Oxygen <=> 2-Chloromaleylacetate (R05153)
2-Chloromaleylacetate + NADH <=> 2-Maleylacetate + NAD+ + Cl- (R05355, EC 1.3.1.32)
2,6-Dichlorohydroquinone + Oxygen + H2O <=> 2-Chloromaleylacetate + Hydrochloric acid (R05408, EC 1.13.11.-)
cis-2-Chloro-4-carboxymethylenebut-2-en-1,4-olide + H2O <=> 2-Chloromaleylacetate (R05511, EC 3.1.1.45)

Pathways:
Chlorocyclohexane and chlorobenzene degradation (map00361)
Metabolic pathways (map01100)
Microbial metabolism in diverse environments (map01120)
Degradation of aromatic compounds (map01220)

Cross-references:
CAS: 24759-04-4
PubChem: 8565
ChEBI: 231622
KNApSAcK: C00007488
J-GLOBAL: J2.761.960F
